Pathway: UMP biosynthesis via de novo pathway
Organism: Rhodospirillum centenum (strain ATCC 51521 / SW)

Class: Pyrimidine metabolism

Sub-pathway: (S)-dihydroorotate from bicarbonate
Step 2 of 3: Aspartate carbamoyltransferase catalytic subunit, gene pyrB (RC1_1524), UniProt B6IN31, EC 2.1.3.2
  carbamoyl phosphate + L-aspartate = N-carbamoyl-L-aspartate + phosphate + H(+) [RHEA:20013]
  Evidence for the pathway: by sequence model
